Data on one enzyme class from the literature (BRENDA)
Natural substrates and products in Aspergillus stellatus: geranylfarnesyl diphosphate -> (2E)-alpha-cericerene + diphosphate [Qin 2016]
Cloning in Aspergillus stellatus: expressed in Aspergillus oryzae [Qin 2016]
Natural substrates and products in Aspergillus stellatus NBRC 32302: geranylfarnesyl diphosphate -> (2E)-alpha-cericerene + diphosphate [Qin 2016]

Enzyme: EC 4.2.3.219.
Protein in Aspergillus stellatus: EvVS (A0A0P0ZD79) (cf. EC 4.2.3.218) [Qin 2016]
Protein in Aspergillus stellatus NBRC 32302: EvVS (A0A0P0ZD79) (cf. EC 4.2.3.218) [Qin 2016]

References:
[Qin 2016] Qin, B.; Matsuda, Y.; Mori, T.; Okada, M.; Quan, Z.; Mitsuhashi, T.; Wakimoto, T.; Abe, I. An unusual chimeric diterpene synthase from Emericella variecolor and its functional conversion into a sesterterpene synthase by domain swapping (2016), Angew. Chem. Int. Ed. Engl., 55, 1658-1661.